# Complete Hearing Loss
Organism: Homo sapiens
Source: DisGeNet, disease

Members (18):
- AK2, BDNF, CACNA1D, CLDN14, ESPN, GJB2, GJB3, JAG1, MITF, OTOF, PAX3, PCDH15, PJVK, POLD1, SERAC1, SLC26A5, SMAD4, TMTC2